atm (ZFIN:ZDB-GENE-040809-1)
Organism: Danio rerio
Type: Gene Ontology causal activity model

Annotated activities:
- atm has kinase activity [PMID 15235110]
- atm acts causally upstream of or within DNA damage response [PMID 15743681]
- atm acts causally upstream of or within DNA damage checkpoint signaling [PMID 15235110]
- atm acts causally upstream of or within intrinsic apoptotic signaling pathway in response to DNA damage [PMID 18510930]
- atm acts causally upstream of or within regulation of G2/M transition of mitotic cell cycle [PMID 22986406]